hsa-miR-6784-5p
Homo sapiens, miRTarBase

Content: experimentally tested microRNA to target interactions; genes are those of the organism named

Weak evidence from HITS-CLIP, PMID 19536157 (3):
ARHGAP40, NEUROD2, SACK1A

Weak evidence from HITS-CLIP, PMID 21572407 (1):
RAI1

Weak evidence from HITS-CLIP, PMID 23313552 (2):
- NXN (nucleoredoxin)
- PTGIS (prostaglandin I2 synthase)

Weak evidence from HITS-CLIP, PMID 23824327 (4):
BHLHE40, NARS1, PNMA8B, SEPTIN14

Weak evidence from PAR-CLIP, PMID 20371350 (1):
- RPL18A (ribosomal protein L18a)

Weak evidence from PAR-CLIP, PMID 21572407 (1):
- CNKSR3 (CNKSR family member 3)

Weak evidence from PAR-CLIP, PMID 22291592 (1):
- LDLRAD2 (low density lipoprotein receptor class A domain containing 2)

Weak evidence from PAR-CLIP, PMID 23446348 (2):
- CASP16P (caspase 16, pseudogene)
- PPIB (peptidylprolyl isomerase B)

Weak evidence from PAR-CLIP, PMID 23592263 (16):
- CASZ1 (castor zinc finger 1)
- CERS1 (ceramide synthase 1)
- CD4 (CD4 molecule)
- NKX6-2 (NK6 homeobox 2)
- SDK1 (sidekick cell adhesion molecule 1)
- HPCAL1 (hippocalcin like 1)
- TMEM63C (transmembrane protein 63C)
- GPRIN1 (G protein regulated inducer of neurite outgrowth 1)
- STRN4 (striatin 4)
- UBQLNL (ubiquilin like)
- SLC47A1 (solute carrier family 47 member 1)
- EPN1 (epsin 1)
- CHAC1 (ChaC glutathione specific gamma-glutamylcyclotransferase 1)
- CPNE5 (copine 5)
- C10orf55 (chromosome 10 putative open reading frame 55)
- PPP1R14A (protein phosphatase 1 regulatory inhibitor subunit 14A)

Weak evidence from PAR-CLIP, PMID 23708386 (1):
- TMEM179 (transmembrane protein 179)

Weak evidence from PAR-CLIP, PMID 24398324 (1):
VAV3

Weak evidence from PAR-CLIP, PMID 26701625 (6):
NAB2, CTDP1, CASTOR2, AP2S1, IFITM3, FBRS

Weak evidence from PAR-CLIP, PMID 27292025 (2):
- UNK (unk zinc finger)
- SELENON (selenoprotein N)
